NCP1 (SGD:S000001084)
Organism: Saccharomyces cerevisiae S288C
Type: Gene Ontology causal activity model

Annotated activities:
- NCP1 has NADPH-hemoprotein reductase activity; input ERG11 [direct assay: PMID 9087488]
- NCP1 has electron transfer activity [direct assay: PMID 11485306]
- NCP1 acts in ergosterol biosynthetic process [mutant phenotype: PMID 9468503]
Other statements:
- NCP1 (located in mitochondrial outer membrane) [high throughput direct assay: PMID 16407407]
- NCP1 (located in mitochondrion) [high throughput direct assay: PMID 16823961]